Curated chemical-gene interactions, Comparative Toxicogenomics Database
Organism: Homo sapiens

Interactions in context:
- GSTZ1 protein affects the metabolism of the compound (PMID 1846734)
- the compound binds to and results in increased activity of NR1I2 protein (PMID 20869355)

Compound: stilbene oxide (MeSH C025906)
